# HOXA11
Type: protein
Organism: Homo sapiens
Identifier: P31270
Protein name: Homeobox protein Hox-A11

Curated causal relations that act on it:
1. KDM6A (Lysine-specific demethylase 6A) increases the expression of HOXA11 by transcriptional regulation.
  Evidence (PMID 24561908; Homo sapiens): Evidence for direct involvement of UTX in regulation of HOX gene activity was demonstrated through UTX knockdown experiments in HEK293T cells in which loss of UTX induced transcriptional repression of HOXA and HOXC clusters.